Organism: Mus musculus
Source: PhosphoSitePlus regulatory sites

Modified sites with a known effect (7):
- S152 phosphorylation: ANLNRSTsRPENPKS | domain GCR | process: neural plasticity; carcinogenesis, induced; cell motility, induced; transcription, altered | PMID 35733193; 37224504
- S221 phosphorylation: DLEFSAGsPGKETNE | domain GCR | process: transcription, induced | PMID 21994940
- S229 phosphorylation: PGKETNEsPWRSDLL | domain GCR | process: transcription, induced; transcription, inhibited; signaling pathway regulation | PMID 21994940; 30738183
- S243 phosphorylation: LIDENLLsPLAGEDD | domain GCR | function: activity, inhibited | process: transcription, induced; transcription, inhibited; signaling pathway regulation | PMID 21994940; 25477995; 30738183
- S284 phosphorylation: TGDTILSsPSSVALP | domain GCR | process: neural plasticity | PMID 35733193
- K310 sumoylation: LCTPGVIkQEKLGPV | domain GCR | process: transcription, inhibited | PMID 26712002
- K435 ubiquitylation: TATGPPPkLCLVCSD | domain zf-C4 | function: protein degradation | process: transcription, inhibited | PMID 11555652

Protein: Nr3c1 (nuclear receptor subfamily 3, group C, member 1)
Protein type: DNA-binding; Mitochondrial; Nuclear receptor; Transcription factor
UniProt: P06537
